Possible Danio rerio genes, matched automatically to the figure's text: eda, shha, edar

Caption: (A) Zebrafish squamation sequence showing the addition of scales (yellow) by addition of rows and column (arrows). (B) Scale morphogenesis is first recognized as at the papilla stage when sp7:EGFP+ dSFCs (yellow) differentiate beneath the epidermis (green). Following papilla formation polarized growth commences and scale forming cells line the posterior margin and deep aspect of the growing calcified plate (magenta). At this stage epidermal invagination begins. These processes (polarized growth of the calcified matrix and epidermal invagination) continue to generate the final morphology of the scale. (C) Schematic representation of molecular interactions leading to scale initiation and epidermal morphogenesis. (1) Refinement and reiteration of Wnt/β-catenin activity required Eda signaling (). (2) Wnt/β-catenin signaling was necessary for edar expression (). (3) Wnt/β-catenin and Eda signaling were necessary for patterned expression of Fgf receptors (). (4) Eda signaling was necessary for shha expression and HH pathway activity (). (5) HH signaling was necessary for epidermal morphogenesis (; ). (6) Edar misexpression caused ectopic differentiation of dSFCs (, ). (7) Broadly overexpressed Fgf8a caused broad, disorganized differentiation of dSFCs via a Wnt dependent mechanism (). (8) Neither Eda, nor Fgf signaling was sufficient to cause differentiation of dSFCs in the absence of Wnt signaling (; ). Dashed line denotes activation of Edar by the Eda signaling ligand.
Paper: Wnt/β-catenin regulates an ancient signaling network during zebrafish scale development. Andrew J Aman, et al. eLife. 2018;7:e37001. PMC6072442, F7
Pathway figure: Summary of scale development and schematic of molecular interactions
